A mathematical model

Compartments: cyt (size 2); nuc (size 1)

Species
- TGFb_R1_surface [cyt]: initial 23.9916
- TGFb_R2_surface [cyt]: initial 7.45933
- TGFb_R1_endo [cyt]: initial 18.6292
- TGFb_R2_endo [cyt]: initial 45.2615
- TGFb [cyt]: initial 100
- TGFb_In [cyt]: initial 0
- Active_R2 [cyt]: initial 0
- Active_Rec [cyt]: initial 0
- Active_Rec_endo [cyt]: initial 0
- Inactive_Rec [cyt]: initial 0
- pS2_c [cyt]: initial 0
- S2_c [cyt]: initial 1057.98
- S4_c [cyt]: initial 424.728
- pS2_pS2_S4_c [cyt]: initial 0
- pS2_pS2_pS2_c [cyt]: initial 0
- Smad7mRNA [cyt]: initial 0.0392905
- Smad7mRNA1 [nuc]: initial 0.255632
- S7 [cyt]: initial 12.1576
- pS2_n [nuc]: initial 0
- pS2_pS2_S4_n [nuc]: initial 0
- pS2_pS2_pS2_n [nuc]: initial 0
- S2_n [nuc]: initial 437.497
- S4_n [nuc]: initial 40.1379

Reactions
1. reaction1: TGFb [cyt] => (nothing)
   modifier: TGFb_R2_surface [cyt] (raises the rate)
   rate = cyt * Function_for_reaction1_0(TGFb, TGFb_R2_surface, k_medium, kf_R2_activation)
2. reaction2: TGFb_R2_surface [cyt] => (nothing)
   modifier: TGFb [cyt] (raises the rate)
   rate = cyt * Function_for_reaction2_0(TGFb, TGFb_R2_surface, kf_R2_activation)
3. reaction3: (nothing) => Active_R2 [cyt]
   modifiers: TGFb [cyt] (raises the rate), TGFb_R2_surface [cyt] (raises the rate)
   rate = cyt * Function_for_reaction3_0(TGFb, TGFb_R2_surface, kf_R2_activation)
4. reaction4: Active_R2 [cyt] => (nothing)
   rate = cyt * Function_for_reaction4_0(Active_R2, index_kb_R2, kf_R2_activation)
5. reaction5: (nothing) => TGFb_R2_surface [cyt]
   modifier: Active_R2 [cyt] (raises the rate)
   rate = cyt * Function_for_reaction5_0(Active_R2, index_kb_R2, kf_R2_activation)
6. reaction6: (nothing) => TGFb [cyt]
   modifier: Active_R2 [cyt] (raises the rate)
   rate = cyt * Function_for_reaction6_0(Active_R2, index_kb_R2, k_medium, kf_R2_activation)
7. reaction7: TGFb_R1_surface [cyt] + Active_R2 [cyt] => Active_Rec [cyt]
   rate = cyt * kf_R1_activation * TGFb_R1_surface * Active_R2
8. reaction8: Active_Rec [cyt] => TGFb_R1_surface [cyt] + Active_R2 [cyt]
   rate = cyt * Function_for_reaction8_0(Active_Rec, index_kb_R1, kf_R1_activation)
9. reaction9: Active_Rec_endo [cyt] => TGFb_R1_endo [cyt] + TGFb_In [cyt]
   rate = cyt * kdeg_R2 * Active_Rec_endo
10. reaction10: Active_Rec_endo [cyt] => TGFb_R2_endo [cyt] + TGFb_In [cyt]
   rate = cyt * kdeg_R1 * Active_Rec_endo
11. reaction11: Active_Rec_endo [cyt] => TGFb_R1_endo [cyt] + TGFb_R2_endo [cyt]
   rate = cyt * kin_deg_Ligand * Active_Rec_endo
12. reaction12: TGFb_R1_endo [cyt] => (nothing)
   rate = cyt * kdeg_R1 * TGFb_R1_endo
13. reaction13: TGFb_R2_endo [cyt] => (nothing)
   rate = cyt * kdeg_R2 * TGFb_R2_endo
14. reaction14: Active_Rec [cyt] + S7 [cyt] => Inactive_Rec [cyt]
   rate = cyt * kf_Seq_S7_Rec * Active_Rec * S7
15. reaction15: Inactive_Rec [cyt] => Active_Rec [cyt] + S7 [cyt]
   rate = cyt * Function_for_reaction15_0(Inactive_Rec, index_seq_kb, kf_Seq_S7_Rec)
16. reaction16: Inactive_Rec [cyt] => TGFb_R1_endo [cyt] + TGFb_R2_endo [cyt] + S7 [cyt]
   rate = cyt * Function_for_reaction16_0(Inactive_Rec, index_induced_ligand_deg, kin_deg_Ligand)
17. reaction17: Inactive_Rec [cyt] => TGFb_R1_endo [cyt] + TGFb_In [cyt] + S7 [cyt]
   rate = cyt * Function_for_reaction17_0(Inactive_Rec, index_induced_R2_deg, kdeg_R2)
18. reaction18: TGFb_R1_surface [cyt] => TGFb_R1_endo [cyt]
   rate = cyt * k_in_R1_C6 * TGFb_R1_surface
19. reaction19: TGFb_R2_surface [cyt] => TGFb_R2_endo [cyt]
   rate = cyt * k_in_R2_C6 * TGFb_R2_surface
20. reaction20: TGFb_R1_endo [cyt] => TGFb_R1_surface [cyt]
   rate = cyt * Function_for_reaction20_4_0(TGFb_R1_endo, index_k_out_1_relative_speed_C6, k_in_R1_C6)
21. reaction21: TGFb_R2_endo [cyt] => TGFb_R2_surface [cyt]
   rate = cyt * Function_for_reaction21_4_0(TGFb_R2_endo, index_k_out_2_relative_speed_C6, k_in_R2_C6)
22. reaction22: Active_Rec [cyt] => Active_Rec_endo [cyt]
   rate = cyt * Function_for_reaction22_4_0(Active_Rec, index_active_Rec_internalize_C6, k_in_R1_C6)
23. reaction23: Active_Rec_endo [cyt] => TGFb_R1_endo [cyt] + TGFb_R2_endo [cyt] + TGFb_In [cyt]
   rate = cyt * k_disso_Active_Rec * Active_Rec_endo
24. reaction24: TGFb_In [cyt] => (nothing)
   rate = cyt * kin_deg_Ligand * TGFb_In
25. reaction25: TGFb [cyt] => (nothing)
   rate = cyt * kout_deg_Ligand_100pM * TGFb
26. reaction26: S2_c [cyt] => pS2_c [cyt]
   modifier: Active_Rec_endo [cyt] (raises the rate)
   rate = cyt * Function_for_reaction26_0(Active_Rec_endo, S2_c, k_phosphorylation)
27. reaction27: 2 pS2_c [cyt] + S4_c [cyt] => pS2_pS2_S4_c [cyt]
   rate = cyt * kf_trimmer * pS2_c^2 * S4_c
28. reaction28: pS2_pS2_S4_c [cyt] => 2 pS2_c [cyt] + S4_c [cyt]
   rate = cyt * kb_trimmer * pS2_pS2_S4_c
29. reaction29: 2 pS2_n [nuc] + S4_n [nuc] => pS2_pS2_S4_n [nuc]
   rate = nuc * kf_trimmer * pS2_n^2 * S4_n
30. reaction30: pS2_pS2_S4_n [nuc] => 2 pS2_n [nuc] + S4_n [nuc]
   rate = nuc * kb_trimmer * pS2_pS2_S4_n
31. reaction31: 3 pS2_c [cyt] => pS2_pS2_pS2_c [cyt]
   rate = cyt * Function_for_reaction31_2(index_kf_homotrimer, kf_trimmer, pS2_c)
32. reaction32: pS2_pS2_pS2_c [cyt] => 3 pS2_c [cyt]
   rate = cyt * Function_for_reaction32_3(index_kb_homotrimer, kb_trimmer, pS2_pS2_pS2_c)
33. reaction33: 3 pS2_n [nuc] => pS2_pS2_pS2_n [nuc]
   rate = nuc * Function_for_reaction33_2_0(index_kf_homotrimer, kf_trimmer, pS2_n)
34. reaction34: pS2_pS2_pS2_n [nuc] => 3 pS2_n [nuc]
   rate = nuc * Function_for_reaction34_2(index_kb_homotrimer, kb_trimmer, pS2_pS2_pS2_n)
35. reaction35: S2_c [cyt] => S2_n [nuc]
   rate = Function_for_reaction35_5_0(S2_c, S2_import_to_nuc_C6, cyt)
36. reaction36: S2_n [nuc] => S2_c [cyt]
   rate = Function_for_reaction36_5_0(S2_export_from_nuc_C6, S2_n, nuc)
37. reaction37: S4_c [cyt] => S4_n [nuc]
   rate = Function_for_reaction37_5_0(S4_c, S4_import_to_nuc_C6, cyt)
38. reaction38: S4_n [nuc] => S4_c [cyt]
   rate = Function_for_reaction38_5_0(S4_export_from_nuc_C6, S4_n, nuc)
39. reaction39: pS2_c [cyt] => pS2_n [nuc]
   rate = Function_for_reaction39_5_0(S2_import_to_nuc_C6, cyt, pS2_c)
40. reaction40: pS2_n [nuc] => pS2_c [cyt]
   rate = Function_for_reaction40_5_0(S2_export_from_nuc_C6, nuc, pS2_n)
41. reaction41: pS2_pS2_S4_c [cyt] => pS2_pS2_S4_n [nuc]
   rate = Function_for_reaction41_2(Trimer_import_to_nuc, cyt, pS2_pS2_S4_c)
42. reaction42: pS2_pS2_pS2_c [cyt] => pS2_pS2_pS2_n [nuc]
   rate = Function_for_reaction42_0(Trimer_import_to_nuc, cyt, pS2_pS2_pS2_c)
43. reaction43: pS2_n [nuc] => S2_n [nuc]
   rate = nuc * k_Dephos_C6 * pS2_n
44. reaction44: pS2_pS2_S4_n [nuc] => pS2_n [nuc] + S2_n [nuc] + S4_n [nuc]
   rate = nuc * Function_for_reaction44_5_0(index_trimer_dephos, k_Dephos_C6, pS2_pS2_S4_n)
45. reaction45: (nothing) => S2_c [cyt]
   rate = cyt * Function_for_reaction45_5_0(S2_export_from_nuc_C6, S2_import_to_nuc_C6, S2_total_C6, kdeg_S2)
46. reaction46: (nothing) => S4_c [cyt]
   rate = cyt * Function_for_reaction46_5_0(S4_export_from_nuc_C6, S4_import_to_nuc_C6, S4_total_C6, kdeg_S4)
47. reaction47: (nothing) => TGFb_R1_surface [cyt]
   rate = cyt * Function_for_reaction47_5_0(R1_total_C6, index_k_out_1_relative_speed_C6, k_in_R1_C6, kdeg_R1)
48. reaction48: (nothing) => TGFb_R2_surface [cyt]
   rate = cyt * Function_for_reaction48_2_0(R2_total_C6, index_k_out_2_relative_speed_C6, k_in_R2_C6, kdeg_R2)
49. reaction51: (nothing) => Smad7mRNA1 [nuc]
   modifier: pS2_pS2_S4_n [nuc] (raises the rate)
   rate = nuc * Function_for_reaction51_4_0(DRB, K_mran, S7KD, hill_fact1, k_induced_S7_production_C6, mRNA_prod_C6, pS2_pS2_S4_n)
50. reaction52: Smad7mRNA1 [nuc] => Smad7mRNA [cyt]
   rate = Function_for_reaction52_3(Smad7mRNA1, export_cytoplasm, nuc)
51. reaction53: (nothing) => S7 [cyt]
   modifier: Smad7mRNA [cyt] (raises the rate)
   rate = cyt * Function_for_reaction53_2_0(Smad7mRNA, k_S7_protein_C6)
52. reaction54: S2_c [cyt] => (nothing)
   rate = cyt * kdeg_S2 * S2_c
53. reaction55: S2_n [nuc] => (nothing)
   rate = nuc * kdeg_S2 * S2_n
54. reaction56: pS2_n [nuc] => (nothing)
   rate = nuc * kdeg_S2 * pS2_n
55. reaction57: pS2_c [cyt] => (nothing)
   rate = cyt * kdeg_S2 * pS2_c
56. reaction58: S4_c [cyt] => (nothing)
   rate = cyt * kdeg_S4 * S4_c
57. reaction59: S4_n [nuc] => (nothing)
   rate = nuc * kdeg_S4 * S4_n
58. reaction60: pS2_pS2_S4_c [cyt] => pS2_c [cyt] + S4_c [cyt]
   rate = cyt * kdeg_S2 * pS2_pS2_S4_c
59. reaction61: pS2_pS2_S4_c [cyt] => 2 pS2_c [cyt]
   rate = cyt * kdeg_S4 * pS2_pS2_S4_c
60. reaction62: pS2_pS2_pS2_c [cyt] => 2 pS2_c [cyt]
   rate = cyt * kdeg_S2 * pS2_pS2_pS2_c
61. reaction63: pS2_pS2_S4_n [nuc] => pS2_n [nuc] + S4_n [nuc]
   rate = nuc * kdeg_S2 * pS2_pS2_S4_n
62. reaction64: pS2_pS2_S4_n [nuc] => 2 pS2_n [nuc]
   rate = nuc * kdeg_S4 * pS2_pS2_S4_n
63. reaction65: pS2_pS2_pS2_n [nuc] => 2 pS2_n [nuc]
   rate = nuc * kdeg_S2 * pS2_pS2_pS2_n
64. reaction66: Smad7mRNA1 [nuc] => (nothing)
   rate = nuc * kmRNA1deg_S7 * Smad7mRNA1
65. reaction67: Smad7mRNA [cyt] => (nothing)
   rate = cyt * kmRNAdeg_S7 * Smad7mRNA
66. reaction68: S7 [cyt] => (nothing)
   rate = cyt * kdeg_S7 * S7

Rules and equations
- NUC_CYT_SMAD2 = (2 * pS2_pS2_S4_n + pS2_n + S2_n + 3 * pS2_pS2_pS2_n) / (2 * pS2_pS2_S4_c + pS2_c + S2_c + 3 * pS2_pS2_pS2_c)

Functions
- Function_for_reaction1_0(TGFb, TGFb_R2_surface, k_medium, kf_R2_activation) = TGFb * TGFb_R2_surface * kf_R2_activation / k_medium
- Function_for_reaction15_0(Inactive_Rec, index_seq_kb, kf_Seq_S7_Rec) = Inactive_Rec * index_seq_kb * kf_Seq_S7_Rec
- Function_for_reaction8_0(Active_Rec, index_kb_R1, kf_R1_activation) = Active_Rec * index_kb_R1 * kf_R1_activation
- Function_for_reaction16_0(Inactive_Rec, index_induced_ligand_deg, kin_deg_Ligand) = Inactive_Rec * index_induced_ligand_deg * kin_deg_Ligand
- Function_for_reaction4_0(Active_R2, index_kb_R2, kf_R2_activation) = Active_R2 * index_kb_R2 * kf_R2_activation
- Function_for_reaction3_0(TGFb, TGFb_R2_surface, kf_R2_activation) = TGFb * TGFb_R2_surface * kf_R2_activation
- Function_for_reaction5_0(Active_R2, index_kb_R2, kf_R2_activation) = Active_R2 * index_kb_R2 * kf_R2_activation
- Function_for_reaction6_0(Active_R2, index_kb_R2, k_medium, kf_R2_activation) = Active_R2 * index_kb_R2 * kf_R2_activation / k_medium
- Function_for_reaction26_0(Active_Rec_endo, S2_c, k_phosphorylation) = Active_Rec_endo * S2_c * k_phosphorylation
- Function_for_reaction52_3(Smad7mRNA1, export_cytoplasm, nuc) = nuc * Smad7mRNA1 * export_cytoplasm
- Function_for_reaction41_2(Trimer_import_to_nuc, cyt, pS2_pS2_S4_c) = cyt * Trimer_import_to_nuc * pS2_pS2_S4_c
- Function_for_reaction31_2(index_kf_homotrimer, kf_trimmer, pS2_c) = index_kf_homotrimer * kf_trimmer * pS2_c^3
- Function_for_reaction2_0(TGFb, TGFb_R2_surface, kf_R2_activation) = TGFb * TGFb_R2_surface * kf_R2_activation
- Function_for_reaction17_0(Inactive_Rec, index_induced_R2_deg, kdeg_R2) = Inactive_Rec * index_induced_R2_deg * kdeg_R2
- Function_for_reaction42_0(Trimer_import_to_nuc, cyt, pS2_pS2_pS2_c) = cyt * Trimer_import_to_nuc * pS2_pS2_pS2_c
- Function_for_reaction45_5_0(S2_export_from_nuc_C6, S2_import_to_nuc_C6, S2_total_C6, kdeg_S2) = S2_total_C6 * (S2_import_to_nuc_C6 * kdeg_S2 + S2_export_from_nuc_C6 * kdeg_S2 + kdeg_S2^2) / (2 * S2_import_to_nuc_C6 + S2_export_from_nuc_C6 + kdeg_S2)
- Function_for_reaction46_5_0(S4_export_from_nuc_C6, S4_import_to_nuc_C6, S4_total_C6, kdeg_S4) = S4_total_C6 * (S4_import_to_nuc_C6 * kdeg_S4 + S4_export_from_nuc_C6 * kdeg_S4 + kdeg_S4^2) / (2 * S4_import_to_nuc_C6 + S4_export_from_nuc_C6 + kdeg_S4)
- Function_for_reaction21_4_0(TGFb_R2_endo, index_k_out_2_relative_speed_C6, k_in_R2_C6) = TGFb_R2_endo * index_k_out_2_relative_speed_C6 * k_in_R2_C6
- Function_for_reaction20_4_0(TGFb_R1_endo, index_k_out_1_relative_speed_C6, k_in_R1_C6) = TGFb_R1_endo * index_k_out_1_relative_speed_C6 * k_in_R1_C6
- Function_for_reaction35_5_0(S2_c, S2_import_to_nuc_C6, cyt) = cyt * S2_c * S2_import_to_nuc_C6
- Function_for_reaction32_3(index_kb_homotrimer, kb_trimmer, pS2_pS2_pS2_c) = index_kb_homotrimer * kb_trimmer * pS2_pS2_pS2_c
- Function_for_reaction48_2_0(R2_total_C6, index_k_out_2_relative_speed_C6, k_in_R2_C6, kdeg_R2) = R2_total_C6 * k_in_R2_C6 * kdeg_R2^2 / (k_in_R2_C6 * kdeg_R2 + kdeg_R2^2 + index_k_out_2_relative_speed_C6 * k_in_R2_C6 * kdeg_R2)
- Function_for_reaction40_5_0(S2_export_from_nuc_C6, nuc, pS2_n) = nuc * S2_export_from_nuc_C6 * pS2_n
- Function_for_reaction38_5_0(S4_export_from_nuc_C6, S4_n, nuc) = nuc * S4_n * S4_export_from_nuc_C6
- Function_for_reaction36_5_0(S2_export_from_nuc_C6, S2_n, nuc) = nuc * S2_n * S2_export_from_nuc_C6
- Function_for_reaction34_2(index_kb_homotrimer, kb_trimmer, pS2_pS2_pS2_n) = index_kb_homotrimer * kb_trimmer * pS2_pS2_pS2_n
- Function_for_reaction53_2_0(Smad7mRNA, k_S7_protein_C6) = Smad7mRNA * k_S7_protein_C6
- Function_for_reaction39_5_0(S2_import_to_nuc_C6, cyt, pS2_c) = cyt * S2_import_to_nuc_C6 * pS2_c
- Function_for_reaction47_5_0(R1_total_C6, index_k_out_1_relative_speed_C6, k_in_R1_C6, kdeg_R1) = R1_total_C6 * k_in_R1_C6 * kdeg_R1^2 / (k_in_R1_C6 * kdeg_R1 + kdeg_R1^2 + index_k_out_1_relative_speed_C6 * k_in_R1_C6 * kdeg_R1)
- Function_for_reaction37_5_0(S4_c, S4_import_to_nuc_C6, cyt) = cyt * S4_c * S4_import_to_nuc_C6
- Function_for_reaction44_5_0(index_trimer_dephos, k_Dephos_C6, pS2_pS2_S4_n) = index_trimer_dephos * k_Dephos_C6 * pS2_pS2_S4_n
- Function_for_reaction51_4_0(DRB, K_mran, S7KD, hill_fact1, k_induced_S7_production_C6, mRNA_prod_C6, pS2_pS2_S4_n) = DRB * S7KD * (mRNA_prod_C6 + k_induced_S7_production_C6 * pS2_pS2_S4_n^hill_fact1 / (K_mran^hill_fact1 + pS2_pS2_S4_n^hill_fact1))
- Function_for_reaction33_2_0(index_kf_homotrimer, kf_trimmer, pS2_n) = index_kf_homotrimer * kf_trimmer * pS2_n^3
- Function_for_reaction22_4_0(Active_Rec, index_active_Rec_internalize_C6, k_in_R1_C6) = Active_Rec * index_active_Rec_internalize_C6 * k_in_R1_C6

Parameters
DRB = 1; K_mran = 223.586; R1_total_C6 = 42.6208; R2_total_C6 = 52.7209; S2_export_from_nuc_C6 = 1.98293; S2_import_to_nuc_C6 = 0.410099; S2_total_C6 = 1495.47; S4_export_from_nuc_C6 = 0.390971; S4_import_to_nuc_C6 = 0.0187008; S4_total_C6 = 464.866; S7KD = 1; Trimer_import_to_nuc = 0.144035
export_cytoplasm = 0.0304373; hill_fact1 = 3.9863; index_active_Rec_internalize_C6 = 1.0755; index_induced_R2_deg = 1.00038; index_induced_ligand_deg = 2.72107; index_k_out_1_relative_speed_C6 = 1.12131; index_k_out_2_relative_speed_C6 = 0.164003; index_kb_R1 = 1.6129; index_kb_R2 = 8.70499; index_kb_homotrimer = 0.0163922; index_kf_homotrimer = 4.48579; index_seq_kb = 0.000865132
index_trimer_dephos = 2.61014; k_Dephos_C6 = 0.130105; k_S7_protein_C6 = 0.316862; k_disso_Active_Rec = 0.0010394; k_in_R1_C6 = 0.352225; k_in_R2_C6 = 1.24718; k_induced_S7_production_C6 = 7.76909; k_medium = 2e+06; k_phosphorylation = 0.070156; kb_trimmer = 1.60773; kdeg_R1 = 0.0586584; kdeg_R2 = 0.00100039
kdeg_S2 = 0.000514084; kdeg_S4 = 0.00480203; kdeg_S7 = 0.00102402; kf_R1_activation = 4.98549; kf_R2_activation = 4.95559; kf_Seq_S7_Rec = 0.882455; kf_trimmer = 4.81425; kin_deg_Ligand = 0.720182; kmRNA1deg_S7 = 0.00523181; kmRNAdeg_S7 = 0.0990158; kout_deg_Ligand_100pM = 0.000361896; mRNA_prod_C6 = 0.00911818

Initial assignments
- TGFb_R1_surface = R1_total_C6 * kdeg_R1 * (kdeg_R1 + index_k_out_1_relative_speed_C6 * k_in_R1_C6) / (k_in_R1_C6 * kdeg_R1 + kdeg_R1^2 + index_k_out_1_relative_speed_C6 * k_in_R1_C6 * kdeg_R1)
- TGFb_R2_surface = R2_total_C6 * kdeg_R2 * (kdeg_R2 + index_k_out_2_relative_speed_C6 * k_in_R2_C6) / (k_in_R2_C6 * kdeg_R2 + kdeg_R2^2 + index_k_out_2_relative_speed_C6 * k_in_R2_C6 * kdeg_R2)
- TGFb_R1_endo = R1_total_C6 * k_in_R1_C6 * kdeg_R1 / (k_in_R1_C6 * kdeg_R1 + kdeg_R1^2 + index_k_out_1_relative_speed_C6 * k_in_R1_C6 * kdeg_R1)
- TGFb_R2_endo = R2_total_C6 * k_in_R2_C6 * kdeg_R2 / (k_in_R2_C6 * kdeg_R2 + kdeg_R2^2 + index_k_out_2_relative_speed_C6 * k_in_R2_C6 * kdeg_R2)
- S2_c = S2_total_C6 * (S2_export_from_nuc_C6 + kdeg_S2) / (2 * S2_import_to_nuc_C6 + S2_export_from_nuc_C6 + kdeg_S2)
- S4_c = S4_total_C6 * (S4_export_from_nuc_C6 + kdeg_S4) / (2 * S4_import_to_nuc_C6 + S4_export_from_nuc_C6 + kdeg_S4)
- Smad7mRNA = export_cytoplasm * mRNA_prod_C6 / (2 * kmRNAdeg_S7 * (export_cytoplasm + kmRNA1deg_S7))
- Smad7mRNA1 = mRNA_prod_C6 / (export_cytoplasm + kmRNA1deg_S7)
- S7 = export_cytoplasm * k_S7_protein_C6 * mRNA_prod_C6 / (2 * kdeg_S7 * kmRNAdeg_S7 * (export_cytoplasm + kmRNA1deg_S7))
- S2_n = 2 * S2_total_C6 * S2_import_to_nuc_C6 / (2 * S2_import_to_nuc_C6 + S2_export_from_nuc_C6 + kdeg_S2)
- S4_n = 2 * S4_total_C6 * S4_import_to_nuc_C6 / (2 * S4_import_to_nuc_C6 + S4_export_from_nuc_C6 + kdeg_S4)

This is Strasen2018 – TGFβ SMAD Signalling Class 6 (BioModels BIOMD0000001003, file Figure_5A_class6.xml).